Organism: Homo sapiens
Category: Metabolite Pathway / Drug Action

Description:
Antipyrine (also named Fenazone or Phenazone) is often used for testing the effect of other drugs on drug-metabolizing enzymes in the liver. Antipyrine can block prostaglandin synthesis by the action of inhibition of prostaglandin G/H synthase 1 and 2. Prostaglandin G/H synthase 1 and 2 catalyze the arachidonic acid to prostaglandin G2, and also catalyze prostaglandin G2 to prostaglandin H2 in the metabolism pathway. Decreased prostaglandin synthesis in many animal model's cell is caused by presence of antipyrine.

Proteins:
Cytochrome P450 4A11 (CYP4A11, Q02928); Aldo-keto reductase family 1 member C3 (AKR1C3, P42330); Leukotriene C4 synthase (LTC4S, Q16873); Glutathione peroxidase 1 (GPX1, P07203); Cytochrome P450 2U1 (CYP2U1, Q7Z449); Cytochrome P450 2E1 (CYP2E1, P05181); Cytochrome P450 2B6 (CYP2B6, P20813); Cytochrome P450 4F8 (CYP4F8, P98187); Cytochrome P450 2J2 (CYP2J2, P51589); Cytochrome P450 2C8 (CYP2C8, P10632); Prostaglandin-H2 D-isomerase (PTGDS, P41222); Thromboxane-A synthase (TBXAS1, P24557); Prostaglandin E synthase (PTGES, O14684); Carbonyl reductase [NADPH] 1 (CBR1, P16152); Cytosolic phospholipase A2 beta (PLA2G4B, P0C869); Prostacyclin synthase (PTGIS, Q16647); Bifunctional epoxide hydrolase 2 (EPHX2, P34913); Gamma-glutamyltranspeptidase 1 (GGT1, P19440); Leukotriene-B(4) omega-hydroxylase 2 (CYP4F3, Q08477); Leukotriene-B(4) omega-hydroxylase 1 (CYP4F2, P78329); Leukotriene A-4 hydrolase (LTA4H, P09960); Prostamide/prostaglandin F synthase (PRXL2B, Q8TBF2); Arachidonate 15-lipoxygenase (ALOX15, P16050); Arachidonate 12-lipoxygenase, 12S-type (ALOX12, P18054); Arachidonate 15-lipoxygenase B (ALOX15B, O15296); Prostaglandin G/H synthase 1 (PTGS1, P23219); Prostaglandin G/H synthase 2 (PTGS2, P35354); Arachidonate 5-lipoxygenase (ALOX5, P09917); Arachidonate 12-lipoxygenase, 12R-type (ALOX12B, O75342)

Metabolites:
11,12,15-THETA; 11,12-DiHETrE; 11,12-Epoxyeicosatrienoic acid; 11,14,15-THETA; 11-Dehydro-thromboxane B2; 11-Epi-PGF2a; 11H-14,15-EETA; 12(R)-HETE; 12(R)-HPETE; 12(S)-HETE; 12(S)-HPETE; 12-KETE; 12-Keto-leukotriene B4; 14,15-DiHETrE; 14,15-Epoxy-5,8,11-eicosatrienoic acid; 15(S)-HETE; 15(S)-HPETE; 15-Deoxy-d-12,14-PGJ2; 15H-11,12-EETA; 16(R)-HETE; 19(S)-HETE; 2,3-Dinor-8iso prostaglandin F1α; 2,3-Dinor-8iso prostaglandin F2α; 20-Carboxy-leukotriene B4; 20-Hydroxy-leukotriene B4; 20-Hydroxyeicosatetraenoic acid; 5,6-DHET; 5,6-Epoxy-8,11,14-eicosatrienoic acid; 5,6-Epoxytetraene; 5-HETE; 5-HPETE; 5-KETE; 6-Keto-prostaglandin F1a; 6-Ketoprostaglandin E1; 8(S)-HPETE; 8,9-DiHETrE; 8,9-Epoxyeicosatrienoic acid; 8-HETE; 8-Isoprostane; Antipyrine; Arachidonic acid; Glutathione; L-Glutamic acid; Leukotriene A4; Leukotriene B4; Leukotriene C4; Leukotriene D4; LysoPC(14:0/0:0); NADP; NADPH; Oxidized glutathione; Oxygen; PC(14:0/20:4(5Z,8Z,11Z,14Z)); Prostaglandin A2; Prostaglandin B2; Prostaglandin D2; Prostaglandin E2; Prostaglandin F2a; Prostaglandin G2; Prostaglandin H2; Prostaglandin I2; Prostaglandin J2; Prostaglandin-c2; Thromboxane A2; Thromboxane B2; Water; δ-12-Prostaglandin J2

Reactions:
1. PC(14:0/20:4(5Z,8Z,11Z,14Z)) + Water <=> LysoPC(14:0/0:0) + Arachidonic acid; catalysed by Cytosolic phospholipase A2 beta (PLA2G4B); EC 3.1.1.4; in Cytoplasm
2. Arachidonic acid + Oxygen + NADPH => Water + NADP + 20-Hydroxyeicosatetraenoic acid; catalysed by Leukotriene-B(4) omega-hydroxylase 2 (CYP4F3); in Endoplasmic Reticulum
3. Oxygen + Arachidonic acid => 12(S)-HPETE; catalysed by Arachidonate 12-lipoxygenase, 12S-type (ALOX12); in Cytoplasm
4. 12(S)-HPETE => 12(S)-HETE; spontaneous; in Endoplasmic Reticulum
5. 12(S)-HPETE => 12-KETE; spontaneous; in Endoplasmic Reticulum
6. Oxygen + Arachidonic acid => 15(S)-HPETE; catalysed by Arachidonate 15-lipoxygenase (ALOX15); in Cytoplasm
7. 15(S)-HPETE => 5,6-Epoxytetraene; spontaneous; in Endoplasmic Reticulum
8. 5,6-Epoxytetraene => Leukotriene A4; spontaneous; in Endoplasmic Reticulum
9. Water + Leukotriene A4 => Leukotriene B4; catalysed by Leukotriene A-4 hydrolase (LTA4H); EC 3.3.2.6; in Cytoplasm
10. Oxygen + NADPH + Leukotriene B4 => Water + 20-Hydroxy-leukotriene B4 + NADP; catalysed by Leukotriene-B(4) omega-hydroxylase 1 (CYP4F2); in Endoplasmic Reticulum Membrane
11. 20-Hydroxy-leukotriene B4 => 20-Carboxy-leukotriene B4; spontaneous; in Endoplasmic Reticulum
12. Leukotriene B4 => 12-Keto-leukotriene B4; spontaneous; in Endoplasmic Reticulum Membrane
13. Leukotriene A4 + Glutathione => Leukotriene C4; catalysed by Leukotriene C4 synthase (LTC4S); EC 4.4.1.20; in Endoplasmic Reticulum Membrane
14. Water + Leukotriene C4 => Leukotriene D4 + L-Glutamic acid; catalysed by Gamma-glutamyltranspeptidase 1 (GGT1); in Cytoplasm
15. 15(S)-HPETE + 2 Glutathione => Water + Oxidized glutathione + 15(S)-HETE; catalysed by Glutathione peroxidase 1 (GPX1); EC 1.11.1.9; in Cytoplasm
16. 15(S)-HPETE + Oxygen => Water + 15H-11,12-EETA; catalysed by Cytochrome P450 2C8 (CYP2C8); EC 1.14.14.1; in Endoplasmic Reticulum Membrane
17. Oxygen + 15H-11,12-EETA => Water + 11,12,15-THETA; catalysed by Cytochrome P450 2C8 (CYP2C8); EC 1.14.14.1; in Endoplasmic Reticulum Membrane
18. 15(S)-HPETE + Oxygen => Water + 11H-14,15-EETA; catalysed by Cytochrome P450 2C8 (CYP2C8); EC 1.14.14.1; in Endoplasmic Reticulum Membrane
19. Oxygen + 11H-14,15-EETA => Water + 11,14,15-THETA; catalysed by Cytochrome P450 2C8 (CYP2C8); EC 1.14.14.1; in Endoplasmic Reticulum Membrane
20. Oxygen + Arachidonic acid => 8(S)-HPETE; catalysed by Arachidonate 15-lipoxygenase B (ALOX15B); in Cytoplasm
21. 8(S)-HPETE => 8-HETE; spontaneous; in Endoplasmic Reticulum
22. Arachidonic acid + Oxygen => Water + 20-Hydroxyeicosatetraenoic acid; catalysed by Cytochrome P450 4F8 (CYP4F8) in Endoplasmic Reticulum, Cytochrome P450 2U1 (CYP2U1), Cytochrome P450 4A11 (CYP4A11); EC 1.14.15.3; in Endoplasmic Reticulum Membrane
23. Arachidonic acid => 8-Isoprostane; spontaneous; in Endoplasmic Reticulum
24. 8-Isoprostane => 2,3-Dinor-8iso prostaglandin F1α; spontaneous; in Endoplasmic Reticulum
25. 8-Isoprostane => 2,3-Dinor-8iso prostaglandin F2α; spontaneous; in Endoplasmic Reticulum
26. Oxygen + Arachidonic acid => Water + 5,6-Epoxy-8,11,14-eicosatrienoic acid; catalysed by Cytochrome P450 2B6 (CYP2B6); EC 1.14.13.-; in Endoplasmic Reticulum Membrane
27. Water + 5,6-Epoxy-8,11,14-eicosatrienoic acid => 5,6-DHET; catalysed by Epoxide hydratase 2 (EPHX2); in Cytoplasm
28. Oxygen + Arachidonic acid => Water + 8,9-Epoxyeicosatrienoic acid; catalysed by Cytochrome P450 2B6 (CYP2B6); EC 1.14.13.-; in Endoplasmic Reticulum Membrane
29. Water + 8,9-Epoxyeicosatrienoic acid => 8,9-DiHETrE; catalysed by Epoxide hydratase 2 (EPHX2); in Cytoplasm
30. Oxygen + Arachidonic acid => Water + 5-HPETE; catalysed by Arachidonate 5-lipoxygenase (ALOX5); EC 1.13.11.34; in Cytoplasm
31. 5-HPETE + 2 Glutathione => 5-HETE + Water + Oxidized glutathione; catalysed by Glutathione peroxidase 1 (GPX1); EC 1.11.1.9; in Cytoplasm
32. 5-HETE => 5-KETE; spontaneous; in Endoplasmic Reticulum
33. Oxygen + 5-HPETE => Water + Leukotriene A4; catalysed by Arachidonate 5-lipoxygenase (ALOX5); EC 1.13.11.34; in Cytoplasm
34. Oxygen + Arachidonic acid => 19(S)-HETE + Water; catalysed by Cytochrome P450 2U1 (CYP2U1), Cytochrome P450 2J2 (CYP2J2), Cytochrome P450 2E1 (CYP2E1); in Endoplasmic Reticulum Membrane
35. Oxygen + Arachidonic acid => 12(R)-HPETE; catalysed by Arachidonate 12-lipoxygenase, 12R-type (ALOX12B); EC 1.13.11.-; in Endoplasmic Reticulum Membrane
36. 12(R)-HPETE => 12(R)-HETE; spontaneous; in Endoplasmic Reticulum
37. Oxygen + Arachidonic acid => Water + 11,12-Epoxyeicosatrienoic acid; catalysed by Cytochrome P450 2B6 (CYP2B6); EC 1.14.13.-; in Endoplasmic Reticulum Membrane
38. 11,12-Epoxyeicosatrienoic acid + Water => 11,12-DiHETrE; catalysed by Epoxide hydratase 2 (EPHX2); in Cytoplasm
39. Oxygen + Arachidonic acid => Water + 16(R)-HETE; catalysed by Cytochrome P450 2C8 (CYP2C8); EC 1.14.14.1; in Endoplasmic Reticulum Membrane
40. Oxygen + Arachidonic acid => Water + 14,15-Epoxy-5,8,11-eicosatrienoic acid; catalysed by Cytochrome P450 2B6 (CYP2B6); EC 1.14.13.-; in Endoplasmic Reticulum Membrane
41. 14,15-Epoxy-5,8,11-eicosatrienoic acid + Water => 14,15-DiHETrE; catalysed by Epoxide hydratase 2 (EPHX2); in Cytoplasm
42. 2 Oxygen + Arachidonic acid => Prostaglandin G2; catalysed by Prostaglandin G/H synthase 2 (PTGS2), Prostaglandin G/H synthase 1 (PTGS1); EC 1.14.99.1; in Endoplasmic Reticulum Membrane
43. Prostaglandin G2 => Water + Prostaglandin H2; catalysed by Prostaglandin G/H synthase 2 (PTGS2), Prostaglandin G/H synthase 1 (PTGS1); EC 1.14.99.1; in Endoplasmic Reticulum Membrane
44. Prostaglandin H2 => Thromboxane A2; catalysed by Thromboxane-A synthase (TBXAS1); EC 5.3.99.5; in Endoplasmic Reticulum Membrane
45. Thromboxane A2 => Thromboxane B2; spontaneous; in Endoplasmic Reticulum
46. Thromboxane B2 => 11-Dehydro-thromboxane B2; spontaneous; in Endoplasmic Reticulum
47. Prostaglandin H2 => Prostaglandin I2; catalysed by Prostacyclin synthase (PTGIS); EC 5.3.99.4; in Endoplasmic Reticulum Membrane
48. Prostaglandin I2 => 6-Keto-prostaglandin F1a; spontaneous; in Endoplasmic Reticulum
49. 6-Keto-prostaglandin F1a => 6-Ketoprostaglandin E1; spontaneous; in Endoplasmic Reticulum
50. Prostaglandin H2 => Prostaglandin E2; catalysed by Prostaglandin E synthase (PTGES); EC 5.3.99.3; in Endoplasmic Reticulum Membrane
51. Prostaglandin E2 + NADPH => Prostaglandin F2a + NADP; catalysed by Carbonyl reductase [NADPH] 1 (CBR1); in Cytoplasm
52. Prostaglandin E2 => Prostaglandin A2; spontaneous; in Endoplasmic Reticulum
53. Prostaglandin A2 => Prostaglandin-c2; spontaneous; in Endoplasmic Reticulum
54. Prostaglandin-c2 => Prostaglandin B2; spontaneous; in Endoplasmic Reticulum
55. Prostaglandin H2 => Prostaglandin D2; catalysed by Prostaglandin-H2 D-isomerase (PTGDS); EC 5.3.99.2; in Cytoplasm
56. Prostaglandin D2 => Prostaglandin J2; spontaneous; in Endoplasmic Reticulum
57. Prostaglandin J2 => δ-12-Prostaglandin J2; spontaneous; in Endoplasmic Reticulum
58. δ-12-Prostaglandin J2 => 15-Deoxy-d-12,14-PGJ2; spontaneous; in Endoplasmic Reticulum
59. Prostaglandin D2 + NADPH => 11-Epi-PGF2a + NADP; catalysed by Aldo-keto reductase family 1 member C3 (AKR1C3); in Cytoplasm
60. Prostaglandin H2 => Prostaglandin F2a; catalysed by Prostamide/prostaglandin F synthase (PRXL2B); EC 1.11.1.20; in Cytoplasm

Regulation:
Inhibition (-): Antipyrine inhibition of Prostaglandin G/H synthase 1; Prostaglandin G/H synthase 1 (PTGS1) [Endoplasmic Reticulum]; Antipyrine [Cytosol]
Inhibition (-): Prostaglandin G/H synthase 2 (PTGS2) [Endoplasmic Reticulum]; Antipyrine inhibition of Prostaglandin G/H synthase 2; Antipyrine [Cytosol]

Linked pathways:
Antipyrine inhibition of Prostaglandin G/H synthase 2; Antipyrine inhibition of Prostaglandin G/H synthase 1

References:
PMID 1164824, PMID 6849732, PMID 8181472, PMID 8473346, PMID 1380156, PMID 2512924, PMID 1907252, PMID 1734857, PMID 10492403, PMID 10860554, PMID 10833273, PMID 3654641, PMID 2821541, PMID 7628486, PMID 8052639, PMID 7937884, PMID 8626689, PMID 2904146, PMID 2907498, PMID 2563599, PMID 10220143, PMID 12496980, PMID 3658677, PMID 8185632

Pathway: Antipyrine Action Pathway (SMP0000692, PW000669)